Organisms with evidence: Mycobacterium ulcerans, Mycolicibacterium smegmatis
Source: MetaCyc
The source copy stores no step order; order and directions below are inferred from shared metabolites.

Reactions in order:
1. a C-terminal [mycofactocin precursor peptide]-glycyl-L-valyl-L-tyrosine + S-adenosyl-L-methionine => a C-terminal [mycofactocin precursor peptide]-glycyl-L-valyl-decarboxylated L-tyrosine + CO2 + 5'-deoxyadenosine + L-methionine (EC 1.3.98.7)
   enzyme: [mycofactocin precursor peptide]-tyrosine decarboxylase [Mycobacterium ulcerans], encoded by mftB (MUL_0772)
   enzyme: [mycofactocin precursor peptide]-tyrosine decarboxylase [Mycobacterium ulcerans], encoded by mftC (MUL_0773); located in inner membrane (sensu Actinobacteria), cytosol
2. a C-terminal [mycofactocin precursor peptide]-glycyl-L-valyl-decarboxylated L-tyrosine + S-adenosyl-L-methionine + a reduced unknown electron carrier => a C-terminal [mycofactocin precursor peptide]-glycyl-3-amino-5-[(4-hydroxyphenyl)methyl]-4,4-dimethylpyrrolidin-2-one + 5'-deoxyadenosine + L-methionine + H+ + an oxidized unknown electron carrier (EC 4.1.99.26)
   enzyme: 3-amino-5-[(4-hydroxyphenyl)methyl]-4,4-dimethylpyrrolidin-2-one synthase [Mycobacterium ulcerans], encoded by mftB (MUL_0772)
   enzyme: 3-amino-5-[(4-hydroxyphenyl)methyl]-4,4-dimethylpyrrolidin-2-one synthase [Mycobacterium ulcerans], encoded by mftC (MUL_0773); located in inner membrane (sensu Actinobacteria), cytosol
3. a C-terminal [mycofactocin precursor peptide]-glycyl-3-amino-5-[(4-hydroxyphenyl)methyl]-4,4-dimethylpyrrolidin-2-one + H2O => a C-terminal [mycofactocin precursor peptide]-glycine + 3-amino-5-[(4-hydroxyphenyl)methyl]-4,4-dimethyl-2-pyrrolidin-2-one (EC 3.4.14.14)
   enzyme: [mycofactocin precursor peptide] peptidase [Mycobacterium ulcerans], encoded by mftE (MUL_0775)
4. 3-amino-5-[(4-hydroxyphenyl)methyl]-4,4-dimethyl-2-pyrrolidin-2-one + oxygen => 5-[(4-hydroxyphenyl)methyl]-3-imino-4,4-dimethylpyrrolidin-2-one + hydrogen peroxide + H+
   enzyme: pre-mycofactocin synthase [Mycobacterium ulcerans], encoded by mftD (MUL_0774); located in inner membrane (sensu Actinobacteria), cytosol
5. 5-[(4-hydroxyphenyl)methyl]-3-imino-4,4-dimethylpyrrolidin-2-one + H2O + H+ => PMFT + ammonium (spontaneous)
   enzyme: Pre-mycofactocin synthase [Mycobacterium ulcerans], encoded by mftD (MUL_0774); located in inner membrane (sensu Actinobacteria), cytosol
6. UDP-α-D-glucose + PMFT => MFT-1 + UDP + H+ (EC 2.4.1.M64)
   enzyme: mycofactocin glucosyltransferase [Mycobacterium smegmatis], encoded by mftF (MSMEG_1426); located in cytosol, inner membrane (sensu Actinobacteria)
7. UDP-α-D-glucose + MFT-1 => MFT-2 + UDP + H+ (EC 2.4.1.M64)
   enzyme: mycofactocin glucosyltransferase [Mycobacterium smegmatis], encoded by mftF (MSMEG_1426); located in cytosol, inner membrane (sensu Actinobacteria)
8. S-adenosyl-L-methionine + MFT-2 => MMFT-2 + S-adenosyl-L-homocysteine + H+ (EC 2.1.1.-)
   no enzyme is linked to this step in the database
9. UDP-α-D-glucose + MMFT-2 => MMFT-3 + UDP + H+ (EC 2.4.1.M64)
   enzyme: mycofactocin glucosyltransferase [Mycobacterium smegmatis], encoded by mftF (MSMEG_1426); located in cytosol, inner membrane (sensu Actinobacteria)
10. UDP-α-D-glucose + MMFT-3 => MMFT-4 + UDP + H+ (EC 2.4.1.M64)
   enzyme: mycofactocin glucosyltransferase [Mycobacterium smegmatis], encoded by mftF (MSMEG_1426); located in cytosol, inner membrane (sensu Actinobacteria)
11. UDP-α-D-glucose + MMFT-4 => MMFT-5 + UDP + H+ (EC 2.4.1.M64)
   enzyme: mycofactocin glucosyltransferase [Mycobacterium smegmatis], encoded by mftF (MSMEG_1426); located in cytosol, inner membrane (sensu Actinobacteria)
12. UDP-α-D-glucose + MMFT-5 => MMFT-6 + UDP + H+ (EC 2.4.1.M64)
   enzyme: mycofactocin glucosyltransferase [Mycobacterium smegmatis], encoded by mftF (MSMEG_1426); located in cytosol, inner membrane (sensu Actinobacteria)
13. UDP-α-D-glucose + MMFT-6 => MMFT-7 + UDP + H+ (EC 2.4.1.M64)
   enzyme: mycofactocin glucosyltransferase [Mycobacterium smegmatis], encoded by mftF (MSMEG_1426); located in cytosol, inner membrane (sensu Actinobacteria)
14. UDP-α-D-glucose + MMFT-7 => MMFT-8 + UDP + H+ (EC 2.4.1.M64)
   enzyme: mycofactocin glucosyltransferase [Mycobacterium smegmatis], encoded by mftF (MSMEG_1426); located in cytosol, inner membrane (sensu Actinobacteria)
15. UDP-α-D-glucose + MMFT-8 => MMFT-9 + UDP + H+ (EC 2.4.1.M64)
   enzyme: mycofactocin glucosyltransferase [Mycobacterium smegmatis], encoded by mftF (MSMEG_1426); located in cytosol, inner membrane (sensu Actinobacteria)

Genes (5): mftB, mftC, mftE, mftD, mftF

This is the pathway mycofactocin biosynthesis

Identifier: PWY-8122
Pathway class: Electron Carrier Biosynthesis
Expected taxonomic range: Actinomycetia
